One subsystem of iEC1349_Crooks, a genome-scale metabolic model of Escherichia coli ATCC 8739: 1 reaction and 3 genes.
The model file names no subsystems; reactions are grouped by the subsystem or pathway that their identifiers have in BiGG, VMH, KEGG or MetaCyc, so a group may be only a fragment of its pathway.

- CO2 + NADPH -> Formate + NADP+ in the cytosol. FORMATE-DEHYDROGENASE-NADP+-RXN, encoded by ECOLC_RS11685 or FdhF [EcolC_3948] or ECOLC_RS22225.

Subsystem: Oxidoreduction of electron transfer metabolites